SNCG: innate immunity interactions
Curated in InnateDB. Organism: Homo sapiens.

MAPK1 interacts with SNCG (physical association). anti bait coimmunoprecipitation, ovary cancer cell line, PMID 12121974; affinity chromatography technology, PMID 12121974
MAPK3 interacts with SNCG (physical association). anti bait coimmunoprecipitation, ovary cancer cell line, PMID 12121974; affinity chromatography technology, PMID 12121974
MAPK8 interacts with SNCG (physical association). anti bait coimmunoprecipitation, ovary cancer cell line, PMID 12121974; affinity chromatography technology, PMID 12121974